Reaction class: C1b-C8x:*-*:C1c+C8y-C8x+C8y; C1c-C8x:C6a-*:C1b+N1a-C8x+N4x; C8x-C8x:N4x+*-*+N4x:C8y-C8y; N1a-N4x:*-C8x:C1c-C8x; N4x-N1a:C8x-*:C8y-C8y
KEGG reaction class RC03359 (atom-type changes at the reaction centre, the different atoms and the matched atoms)

Substrate-product pairs:
  7-Chloro-L-tryptophan / Monodechloroaminopyrrolnitrin

Reactions:
  7-Chloro-L-tryptophan + Oxygen <=> Monodechloroaminopyrrolnitrin + CO2 + 2 H2O (R11105)

Pathways:
  Staurosporine biosynthesis (rn00404)
  Metabolic pathways (rn01100)
  Biosynthesis of secondary metabolites (rn01110)

Orthologs:
  monodechloroaminopyrrolnitrin synthase (K19981)
